PDK3, pyruvate dehydrogenase [lipoamide] kinase isozyme 3-like (Macaca mulatta)
============================================================

Lipid-related gene in the LIPID MAPS Proteome Database (LMP014504). Gene ID 699394.

Alternate names: pyruvate dehydrogenase [lipoamide] kinase isozyme 3-like;
Map Location: chromosome:X